# putative ribose uptake protein
KEGG ortholog K06216
Symbol: rbsU

## Functional classification
KEGG Orthology (KO) > Brite Hierarchies > Protein families: signaling and cellular processes > Transporters
Transporters > Other transporters > Electrochemical potential-driven transporters

## Cross-references
COG: COG4975
TC: 2.A.7.5

## References
Stentz R and Zagorec M. Ribose utilization in Lactobacillus sakei: analysis of the regulation of the rbs operon and putative involvement of a new transporter. J Mol Microbiol Biotechnol 1:165-73 (1999) PMID:10941799
